Functional roles, each with the reactions it catalyses.

Fructose-1,6-bisphosphatase, type I (EC 3.1.3.11)
  rxn00549: H2O + D-fructose-1,6-bisphosphate => Phosphate + D-fructose-6-phosphate
Peptide methionine sulfoxide reductase MsrA (EC 1.8.4.11)
  rxn06077: H2O + L-Methionine + trdox <=> L-Methionine S-oxide + trdrd

The SEED subsystem above is Putative sugar ABC transporter (ytf cluster).
Class: Clustering-based subsystems > Carbohydrates